# Homologous recombination
KEGG network element N01452, Homo sapiens
Type: Reference

## Definition
RPA == BRCA1+BARD1 == BRCA2+PALB2+DSS1 == RAD51 == BCDX2,CX3 -> RAD54 -> PCNA+RFC == POLD,POLE,POLK,POLH

## Steps
(1) RPA (RPA1+RPA2+RPA3+RPA4) forms a complex with BRCA1+BARD1.
(2) BRCA1+BARD1 forms a complex with BRCA2+PALB2+DSS1 (BRCA2+PALB2+SEM1).
(3) BRCA2+PALB2+DSS1 forms a complex with RAD51.
(4) RAD51 forms a complex with BCDX2,CX3 ((RAD51B+RAD51C+RAD51D+XRCC2), (RAD51C+XRCC3)).
(5) BCDX2,CX3 activates RAD54 (RAD54L+RAD54B).
(6) RAD54 activates PCNA+RFC (PCNA+(RFC1+RFC2+RFC3+RFC4+RFC5)).
(7) PCNA+RFC forms a complex with POLD,POLE,POLK,POLH ((POLD1+POLD2+POLD3+POLD4), (POLE+POLE2+POLE3+POLE4), POLK, POLH).

## Genes
* RPA1; replication protein A1 (GeneID 6117)
* RPA2; replication protein A2 (GeneID 6118)
* RPA3; replication protein A3 (GeneID 6119)
* RPA4; replication protein A4 (GeneID 29935)
* BRCA1; BRCA1 DNA repair associated (GeneID 672)
* BARD1; BRCA1 associated RING domain 1 (GeneID 580)
* BRCA2; BRCA2 DNA repair associated (GeneID 675)
* PALB2; partner and localizer of BRCA2 (GeneID 79728)
* SEM1; SEM1 26S proteasome subunit (GeneID 7979)
* RAD51; RAD51 recombinase (GeneID 5888)
* RAD51B; RAD51 paralog B (GeneID 5890)
* RAD51C; RAD51 paralog C (GeneID 5889)
* RAD51D; RAD51 paralog D (GeneID 5892)
* XRCC2; X-ray repair cross complementing 2 (GeneID 7516)
* XRCC3; X-ray repair cross complementing 3 (GeneID 7517)
* RAD54L; RAD54 like (GeneID 8438)
* RAD54B; RAD54 homolog B (GeneID 25788)
* PCNA; proliferating cell nuclear antigen (GeneID 5111)
* RFC1; replication factor C subunit 1 (GeneID 5981)
* RFC2; replication factor C subunit 2 (GeneID 5982)
* RFC3; replication factor C subunit 3 (GeneID 5983)
* RFC4; replication factor C subunit 4 (GeneID 5984)
* RFC5; replication factor C subunit 5 (GeneID 5985)
* POLD1; DNA polymerase delta 1, catalytic subunit (GeneID 5424)
* POLD2; DNA polymerase delta 2, accessory subunit (GeneID 5425)
* POLD3; DNA polymerase delta 3, accessory subunit (GeneID 10714)
* POLD4; DNA polymerase delta 4, accessory subunit (GeneID 57804)
* POLE; DNA polymerase epsilon, catalytic subunit (GeneID 5426)
* POLE2; DNA polymerase epsilon 2, accessory subunit (GeneID 5427)
* POLE3; DNA polymerase epsilon 3, accessory subunit (GeneID 54107)
* POLE4; DNA polymerase epsilon 4, accessory subunit (GeneID 56655)
* POLK; DNA polymerase kappa (GeneID 51426)
* POLH; DNA polymerase eta (GeneID 5429)

## Network maps
* Double-strand break repair (nt06506)

## Pathways
* Homologous recombination (hsa03440)

## References
* Rahimian E et al. DNA repair pathways as guardians of the genome: Therapeutic potential and possible prognostic role in hematologic neoplasms. DNA Repair (Amst) 96:102951 (2020) doi:10.1016/j.dnarep.2020.102951
* Mota MBS et al. DNA damage response and repair in perspective: Aedes aegypti, Drosophila melanogaster and Homo sapiens. Parasit Vectors 12:533 (2019) doi:10.1186/s13071-019-3792-1
* Sun Y et al. Structural basis of homologous recombination. Cell Mol Life Sci 77:3-18 (2020) doi:10.1007/s00018-019-03365-1
* Sullivan MR and Bernstein KA. RAD-ical New Insights into RAD51 Regulation. Genes (Basel) 9:629 (2018) doi:10.3390/genes9120629
